CASP9: innate immunity interactions
Curated in InnateDB. Organism: Homo sapiens.

- APAF1 interacts with CASP9 (physical association). two hybrid, PMID 19337385; molecular sieving, PMID 19494828; affinity chromatography technology, PMID 9390557; affinity chromatography technology, PMID 9539746; affinity chromatography technology, PMID 11113115; affinity chromatography technology, PMID 9488720; coimmunoprecipitation, PMID 9390557; affinity chromatography technology, PMID 11242052; affinity chromatography technology, PMID 19698783
- BIRC2 physically interacts with CASP9 (physical interaction). gst pull down, PMID 9545235; gst pull down, PMID 16339151; pull down, PMID 9545235; pull down, PMID 16701639; unspecified method, PMID 19153467; surface plasmon resonance, PMID 19153467; x-ray crystallography, PMID 19153467
- BIRC3 physically interacts with CASP9 (physical interaction). gst pull down, PMID 9545235; gst pull down, PMID 16339151; pull down, PMID 9545235; pull down, PMID 16701639; two hybrid, PMID 21988832
- CASP3 physically interacts with CASP9 (physical interaction). affinity chromatography technology, PMID 12181739; protease assay, PMID 15941357; protease assay, PMID 18723680; enzymatic study, PMID 11242052; enzymatic study, PMID 15507451; enzymatic study, PMID 17437405; enzymatic study, PMID 18723680
- CASP9 interacts with BIRC2 (physical association). affinity chromatography technology, PMID 9545235; affinity chromatography technology, PMID 16339151; affinity chromatography technology, PMID 11084335; proximity ligation assay, PMID 25241761; two hybrid, PMID 25416956
- CASP9 interacts with DDX58 (physical association). anti bait coimmunoprecipitation, head and neck squamous cell carcinoma cell line, PMID 23484008
- CASP9 interacts with XIAP (physical association). affinity chromatography technology, PMID 14523016; affinity chromatography technology, PMID 15300255; affinity chromatography technology, PMID 9545235; affinity chromatography technology, PMID 11801603; affinity chromatography technology, PMID 11242052; affinity chromatography technology, PMID 17291493; affinity chromatography technology, PMID 19698783; proximity ligation assay, PMID 25241761; affinity chromatography technology, PMID 16322207; affinity chromatography technology, PMID 23074197; two hybrid, PMID 25416956
- CASP9 physically interacts with BIRC6 (physical interaction). anti tag coimmunoprecipitation, kidney cell line, PMID 15300255; enzymatic study, PMID 15507451; pull down, PMID 15507451; coimmunoprecipitation, PMID 15300255; coimmunoprecipitation, PMID 15200957
- CASP9 physically interacts with Birc6 (physical interaction). anti tag coimmunoprecipitation, kidney cell line, PMID 15200957
- Cleavage reaction involving CASP3 and CASP9 (cleavage; CASP3 as enzyme, CASP9 as enzyme target). protease assay, PMID 12620238; protease assay, PMID 17437405
- Cleavage reaction involving CASP3 and CASP9 (cleavage; CASP9 as enzyme, CASP3 as enzyme target). protease assay, PMID 12620238; protease assay, PMID 17437405
- Cleavage reaction involving CASP3 and CASP9 (protein cleavage; CASP3 as enzyme, CASP9 as enzyme target). protease assay, PMID 8900201
- Cleavage reaction involving CASP9 and Birc6 (cleavage; Birc6 as enzyme target, CASP9 as enzyme). protease assay, PMID 15200957
- Cleavage reaction involving GZMB and CASP9 (protein cleavage; GZMB as enzyme, CASP9 as enzyme target). protease assay, PMID 8900201
- Cleavage reaction involving HDAC7 and CASP9 (cleavage; CASP9 as enzyme, HDAC7 as enzyme target). protease assay, PMID 18458084
- Cleavage reaction involving RAF1 and CASP9 (cleavage; RAF1 as enzyme target, CASP9 as enzyme). protease assay, PMID 15674327
- Complex of 3 interactors (physical interaction). anti tag coimmunoprecipitation, kidney cell line, PMID 11157976
- Complex of 3 interactors (physical interaction). gst pull down, PMID 12181739
- Complex of 3 interactors (ubiquitination; XIAP as enzyme, CASP9 as enzyme target, UBE2D3 as enzyme). ubiquitination reaction, PMID 15749826
- Complex of 3 interactors (ubiquitination; XIAP as enzyme, UBE2D3 as enzyme, CASP9 as enzyme target). ubiquitination reaction, PMID 15749826
- Complex of 4 interactors (physical association). anti tag coimmunoprecipitation, kidney cell line, PMID 19465923
- Complex of 4 interactors (physical association). coimmunoprecipitation, epithelial cell, breast adenocarcinoma cell line, PMID 16352606
- Complex of 4 interactors (physical association). coimmunoprecipitation, epithelial cell, large cell lung cancer cell line, PMID 19118655
- Complex of 4 interactors (physical interaction). coimmunoprecipitation, epithelial cell, breast adenocarcinoma cell line, PMID 16352606
- EP300 interacts with CASP9 (physical association; CASP9 dna). chromatin immunoprecipitation assays, T cell, T-lymphocyte cell line, PMID 15286281
- ILK interacts with CASP9 (physical association). coimmunoprecipitation, promyelocytic leukemia cell, PMID 16936772
- MAPK3 interacts with CASP9 (physical association). pull down, PMID 12792650
- Phosphorylation of CASP9 by MAPK1 (phosphorylation reaction; MAPK1 as enzyme, CASP9 as enzyme target). protein kinase assay, PMID 12792650
- Phosphorylation (phosphorylation reaction). protein kinase assay, PMID 16287866; pull down, PMID 16287866
- Phosphorylation of CASP9 by PRKCZ (phosphorylation reaction; CASP9 as enzyme target, PRKCZ as enzyme). protein kinase assay, PMID 16287866; pull down, PMID 16287866
- Phosphorylation of CASP9 by PRKCZ (phosphorylation reaction; PRKCZ as enzyme, CASP9 as enzyme target). protein kinase assay, PMID 16287866; pull down, PMID 16287866
- Ubiquitination reaction involving BIRC6 and CASP9 (ubiquitination; BIRC6 as enzyme, CASP9 as enzyme target). ubiquitination reaction, PMID 15300255
- Ubiquitination reaction involving XIAP and CASP9 (ubiquitination; XIAP as enzyme, CASP9 as enzyme target). ubiquitination reaction, kidney cell line, PMID 15300255
- XIAP physically interacts with CASP9 (physical interaction). pull down, PMID 11242052; anti tag coimmunoprecipitation, kidney cell line, PMID 11927604; gst pull down, PMID 9545235; coimmunoprecipitation, monocyte, peripheral blood, PMID 11230124; gst pull down, PMID 11230124; anti tag coimmunoprecipitation, kidney cell line, PMID 15300255; anti tag coimmunoprecipitation, kidney cell line, PMID 15200957; gst pull down, kidney cell line, PMID 12181739; anti tag coimmunoprecipitation, kidney cell line, PMID 11157976; biochemical, PMID 12620238; enzymatic study, PMID 15749826; pull down, PMID 11390657; two hybrid, PMID 16189514; far western blotting, PMID 15280366; pull down, PMID 18022362; pull down, PMID 9545235; x-ray crystallography, PMID 12620238; coimmunoprecipitation, PMID 15300255; pull down, PMID 15507451; pull down, PMID 16701639; pull down, PMID 17179183; pull down, PMID 14512414; unspecified method, PMID 19153467